hsf1 regulon
Schizosaccharomyces pombe, Gene Ontology annotations (PomBase)

Regulator gene: SPAC2E12.02, DNA-binding transcription factor Hsf1

Activated targets (1):
- ecl2 (SPBP35G2.16c), protein Ecl2: target of DNA-binding transcription activator activity, RNA polymerase II-specific, mutant phenotype, PMID 21072667

Targets with no stated sign (121):
- pma1 (SPAC1071.10c), P3-type proton ATPase Pma1: target of RNA polymerase II cis-regulatory region sequence-specific DNA binding, high-throughput direct assay, PMID 40015273
- pss1 (SPAC110.04c), heat shock protein Pss1: target of RNA polymerase II cis-regulatory region sequence-specific DNA binding, high-throughput direct assay, PMID 40015273
- ssa1 (SPAC13G7.02c), heat shock protein Ssa1: target of RNA polymerase II cis-regulatory region sequence-specific DNA binding, high-throughput direct assay, PMID 40015273
- upf3 (SPAC13G7.03), protein upf3: target of RNA polymerase II cis-regulatory region sequence-specific DNA binding, high-throughput direct assay, PMID 40015273
- rrp1 (SPAC17A2.12), ATP-dependent DNA helicase: target of RNA polymerase II cis-regulatory region sequence-specific DNA binding, high-throughput direct assay, PMID 40015273
- mfs1 (SPAC17C9.16c), MFS family transmembrane transporter Mfs1: target of RNA polymerase II cis-regulatory region sequence-specific DNA binding, high-throughput direct assay, PMID 40015273
- slt1 (SPAC17G6.13), protein slt1: target of RNA polymerase II cis-regulatory region sequence-specific DNA binding, high-throughput direct assay, PMID 40015273
- wip1 (SPAC17G8.15), CENP-W family protein Wip1: target of RNA polymerase II cis-regulatory region sequence-specific DNA binding, high-throughput direct assay, PMID 40015273
- plb1 (SPAC1A6.04c), lysophospholipase 1: target of RNA polymerase II cis-regulatory region sequence-specific DNA binding, high-throughput direct assay, PMID 40015273
- wis2 (SPAC1B3.03c), cyclophilin family peptidyl-prolyl cis-trans isomerase Wis2: target of RNA polymerase II cis-regulatory region sequence-specific DNA binding, high-throughput direct assay, PMID 40015273
- hri2 (SPAC222.07c), eIF2 alpha kinase Hri2: target of RNA polymerase II cis-regulatory region sequence-specific DNA binding, high-throughput direct assay, PMID 40015273
- mug35 (SPAC22H12.01c), protein mug35: target of RNA polymerase II cis-regulatory region sequence-specific DNA binding, high-throughput direct assay, PMID 40015273
- tfg3 (SPAC22H12.02), TFIID, TFIIF, Ino80, SWI/SNF, and NuA4 complex YEATS family subunit Tfg3: target of RNA polymerase II cis-regulatory region sequence-specific DNA binding, high-throughput direct assay, PMID 40015273
- otu1 (SPAC24C9.14), ubiquitin-specific protease OTU1: target of RNA polymerase II cis-regulatory region sequence-specific DNA binding, high-throughput direct assay, PMID 40015273
- mug106 (SPAC26F1.05), protein mug106: target of RNA polymerase II cis-regulatory region sequence-specific DNA binding, high-throughput direct assay, PMID 40015273
- gpm1 (SPAC26F1.06), phosphoglycerate mutase Gpm1: target of RNA polymerase II cis-regulatory region sequence-specific DNA binding, high-throughput direct assay, PMID 40015273
- dbl4 (SPAC328.02), ubiquitin-protein ligase: target of RNA polymerase II cis-regulatory region sequence-specific DNA binding, high-throughput direct assay, PMID 40015273
- tps1 (SPAC328.03), alpha,alpha-trehalose-phosphate synthase (UDP-forming): target of RNA polymerase II cis-regulatory region sequence-specific DNA binding, high-throughput direct assay, PMID 40015273
- cnx1 (SPAC3C7.11c), calnexin Cnx1: target of RNA polymerase II cis-regulatory region sequence-specific DNA binding, high-throughput direct assay, PMID 40015273
- pyk1 (SPAC4H3.10c), pyruvate kinase: target of RNA polymerase II cis-regulatory region sequence-specific DNA binding, high-throughput direct assay, PMID 40015273
- acp2 (SPAC631.01c), F-actin-capping protein beta subunit acp2: target of RNA polymerase II cis-regulatory region sequence-specific DNA binding, high-throughput direct assay, PMID 40015273
- bdf2 (SPAC631.02), bromodomain-containing protein: target of RNA polymerase II cis-regulatory region sequence-specific DNA binding, high-throughput direct assay, PMID 40015273
- ssc1 (SPAC664.11), chaperone Ssc1: target of RNA polymerase II cis-regulatory region sequence-specific DNA binding, high-throughput direct assay, PMID 40015273
- inv2 (SPAC8E11.01c), beta-fructofuranosidase: target of RNA polymerase II cis-regulatory region sequence-specific DNA binding, high-throughput direct assay, PMID 40015273
- rad24 (SPAC8E11.02c), 14-3-3 protein Rad24: target of RNA polymerase II cis-regulatory region sequence-specific DNA binding, high-throughput direct assay, PMID 40015273
- SPOM_SPAC8E11.08C (SPAC8E11.08c), uncharacterized protein: target of RNA polymerase II cis-regulatory region sequence-specific DNA binding, high-throughput direct assay, PMID 40015273
- SPOM_SPAC8E11.10 (SPAC8E11.10), sorbose reductase: target of RNA polymerase II cis-regulatory region sequence-specific DNA binding, high-throughput direct assay, PMID 40015273
- SPOM_SPAC8E11.12 (SPAC8E11.12), uncharacterized protein: target of RNA polymerase II cis-regulatory region sequence-specific DNA binding, high-throughput direct assay, PMID 40015273
- pvg1 (SPAC8F11.10c), Golgi pyruvyl transferase Pvg1: target of RNA polymerase II cis-regulatory region sequence-specific DNA binding, high-throughput direct assay, PMID 40015273
- vps24 (SPAC9E9.14), ESCRT-III subunit protein VPS24: target of RNA polymerase II cis-regulatory region sequence-specific DNA binding, high-throughput direct assay, PMID 40015273
- SPOM_SPAC9E9.15 (SPAC9E9.15), protein CIA30: target of RNA polymerase II cis-regulatory region sequence-specific DNA binding, high-throughput direct assay, PMID 40015273
- tps3 (SPACUNK4.16c), alpha,alpha-trehalose-phosphate synthase: target of RNA polymerase II cis-regulatory region sequence-specific DNA binding, high-throughput direct assay, PMID 40015273
- mug153 (SPACUNK4.19), protein mug153: target of RNA polymerase II cis-regulatory region sequence-specific DNA binding, high-throughput direct assay, PMID 40015273
- pfl2 (SPAPB15E9.01c), protein Pfl2: target of RNA polymerase II cis-regulatory region sequence-specific DNA binding, high-throughput direct assay, PMID 40015273
- SPOM_SPAPB1A10.05 (SPAPB1A10.05), uncharacterized protein: target of RNA polymerase II cis-regulatory region sequence-specific DNA binding, high-throughput direct assay, PMID 40015273
- SPOM_SPAPB24D3.07C (SPAPB24D3.07c), uncharacterized protein: target of RNA polymerase II cis-regulatory region sequence-specific DNA binding, high-throughput direct assay, PMID 40015273
- SPOM_SPATRNAGLU.02 (SPATRNAGLU.02), tRNA-Glu: target of RNA polymerase II cis-regulatory region sequence-specific DNA binding, high-throughput direct assay, PMID 40015273
- SPOM_SPBC1105.13C (SPBC1105.13c), uncharacterized protein: target of RNA polymerase II cis-regulatory region sequence-specific DNA binding, high-throughput direct assay, PMID 40015273
- ubc4 (SPBC119.02), ubiquitin-conjugating enzyme Ubc4: target of RNA polymerase II cis-regulatory region sequence-specific DNA binding, high-throughput direct assay, PMID 40015273
- pgk1 (SPBC14F5.04c), phosphoglycerate kinase Pgk1: target of RNA polymerase II cis-regulatory region sequence-specific DNA binding, high-throughput direct assay, PMID 40015273
- tts1 (SPBC1539.04), tetra-spanning protein 1: target of RNA polymerase II cis-regulatory region sequence-specific DNA binding, high-throughput direct assay, PMID 40015273
- aha1 (SPBC1711.08), chaperone activator Aha1: target of RNA polymerase II cis-regulatory region sequence-specific DNA binding, high-throughput direct assay, PMID 40015273
- eno101 (SPBC1815.01), enolase: target of RNA polymerase II cis-regulatory region sequence-specific DNA binding, high-throughput direct assay, PMID 40015273
- abp2 (SPBC1861.02), ARS-binding protein Abp2: target of RNA polymerase II cis-regulatory region sequence-specific DNA binding, high-throughput direct assay, PMID 40015273
- mug124 (SPBC19C2.06c), protein mug124: target of RNA polymerase II cis-regulatory region sequence-specific DNA binding, high-throughput direct assay, PMID 40015273
- fba1 (SPBC19C2.07), fructose-bisphosphate aldolase Fba1: target of RNA polymerase II cis-regulatory region sequence-specific DNA binding, high-throughput direct assay, PMID 40015273
- prp38 (SPBC19C2.08), U4/U5/U6 small nuclear ribonucleoprotein complex subunit PRP38: target of RNA polymerase II cis-regulatory region sequence-specific DNA binding, high-throughput direct assay, PMID 40015273
- mni1 (SPBC19C7.01), protein mni1: target of RNA polymerase II cis-regulatory region sequence-specific DNA binding, high-throughput direct assay, PMID 40015273
- ubr1 (SPBC19C7.02), N-end-recognizing protein, UBR ubiquitin-protein ligase E3 Ubr1: target of RNA polymerase II cis-regulatory region sequence-specific DNA binding, high-throughput direct assay, PMID 40015273
- ath1 (SPBC21B10.03c), ataxin-2-like protein: target of RNA polymerase II cis-regulatory region sequence-specific DNA binding, high-throughput direct assay, PMID 40015273
- SPOM_SPBC21B10.15 (SPBC21B10.15), uncharacterized protein: target of RNA polymerase II cis-regulatory region sequence-specific DNA binding, high-throughput direct assay, PMID 40015273
- tkt1 (SPBC2G5.05), transketolase: target of RNA polymerase II cis-regulatory region sequence-specific DNA binding, high-throughput direct assay, PMID 40015273
- tdh1 (SPBC32F12.11), glyceraldehyde-3-phosphate dehydrogenase Tdh1: target of RNA polymerase II cis-regulatory region sequence-specific DNA binding, high-throughput direct assay, PMID 40015273
- SPOM_SPBC36.02C (SPBC36.02c), spermidine family transporter: target of RNA polymerase II cis-regulatory region sequence-specific DNA binding, high-throughput direct assay, PMID 40015273
- mfs3 (SPBC36.03c), spermidine family transporter: target of RNA polymerase II cis-regulatory region sequence-specific DNA binding, high-throughput direct assay, PMID 40015273
- fes1 (SPBC3B9.01), Hsp70 nucleotide exchange factor: target of RNA polymerase II cis-regulatory region sequence-specific DNA binding, high-throughput direct assay, PMID 40015273
- hsp16 (SPBC3E7.02c), heat shock protein Hsp16: target of RNA polymerase II cis-regulatory region sequence-specific DNA binding, high-throughput direct assay, PMID 40015273
- hsp78 (SPBC4F6.17c), protein Hsp78: target of RNA polymerase II cis-regulatory region sequence-specific DNA binding, high-throughput direct assay, PMID 40015273
- mbf1 (SPBC83.17), multiprotein bridging factor Mbf1: target of RNA polymerase II cis-regulatory region sequence-specific DNA binding, high-throughput direct assay, PMID 40015273
- SPOM_SPBC83.19C (SPBC83.19c), uncharacterized protein: target of RNA polymerase II cis-regulatory region sequence-specific DNA binding, high-throughput direct assay, PMID 40015273
- gal10 (SPBPB2B2.12c), UDP-glucose 4-epimerase/aldose 1-epimerase Gal10: target of RNA polymerase II cis-regulatory region sequence-specific DNA binding, high-throughput direct assay, PMID 40015273
- gal1 (SPBPB2B2.13), galactokinase Gal1: target of RNA polymerase II cis-regulatory region sequence-specific DNA binding, high-throughput direct assay, PMID 40015273
- fyu1 (SPCC1322.04), UTP-glucose-1-phosphate uridylyltransferase: target of RNA polymerase II cis-regulatory region sequence-specific DNA binding, high-throughput direct assay, PMID 40015273
- wss2 (SPCC1442.07c), ubiquitin/metalloprotease fusion protein: target of RNA polymerase II cis-regulatory region sequence-specific DNA binding, high-throughput direct assay, PMID 40015273
- sap1 (SPCC1672.02c), switch-activating protein Sap1: target of RNA polymerase II cis-regulatory region sequence-specific DNA binding, high-throughput direct assay, PMID 40015273
- ssa2 (SPCC1739.13), heat shock protein Ssa2: target of RNA polymerase II cis-regulatory region sequence-specific DNA binding, high-throughput direct assay, PMID 40015273
- SPOM_SPCC18.03 (SPCC18.03), shuttle craft like transcriptional regulator: target of RNA polymerase II cis-regulatory region sequence-specific DNA binding, high-throughput direct assay, PMID 40015273
- tpi1 (SPCC24B10.21), triose-phosphate isomerase Tpi1: target of RNA polymerase II cis-regulatory region sequence-specific DNA binding, high-throughput direct assay, PMID 40015273
- pog1 (SPCC24B10.22), DNA polymerase: target of RNA polymerase II cis-regulatory region sequence-specific DNA binding, high-throughput direct assay, PMID 40015273
- hsp10 (SPCC550.06c), protein Hsp10: target of RNA polymerase II cis-regulatory region sequence-specific DNA binding, high-throughput direct assay, PMID 40015273
- tpx1 (SPCC576.03c), thioredoxin peroxidase Tpx1: target of RNA polymerase II cis-regulatory region sequence-specific DNA binding, high-throughput direct assay, PMID 40015273
- SPOM_SPCC584.16C (SPCC584.16c), uncharacterized protein: target of RNA polymerase II cis-regulatory region sequence-specific DNA binding, high-throughput direct assay, PMID 40015273
- sti1 (SPCC645.14c), chaperone activator Sti1: target of RNA polymerase II cis-regulatory region sequence-specific DNA binding, high-throughput direct assay, PMID 40015273
- psi1 (SPCC830.07c), DNAJ domain-containing protein Psi1: target of RNA polymerase II cis-regulatory region sequence-specific DNA binding, high-throughput direct assay, PMID 40015273
- yop1 (SPCC830.08c), ER membrane protein DP1/Yop1: target of RNA polymerase II cis-regulatory region sequence-specific DNA binding, high-throughput direct assay, PMID 40015273
- SPOM_SPNCRNA.1037 (SPNCRNA.1037), ncRNA: target of RNA polymerase II cis-regulatory region sequence-specific DNA binding, high-throughput direct assay, PMID 40015273
- SPOM_SPNCRNA.1055 (SPNCRNA.1055), ncRNA: target of RNA polymerase II cis-regulatory region sequence-specific DNA binding, high-throughput direct assay, PMID 40015273
- SPOM_SPNCRNA.1056 (SPNCRNA.1056), ncRNA: target of RNA polymerase II cis-regulatory region sequence-specific DNA binding, high-throughput direct assay, PMID 40015273
- SPOM_SPNCRNA.1182 (SPNCRNA.1182), ncRNA: target of RNA polymerase II cis-regulatory region sequence-specific DNA binding, high-throughput direct assay, PMID 40015273
- SPOM_SPNCRNA.1202 (SPNCRNA.1202), ncRNA: target of RNA polymerase II cis-regulatory region sequence-specific DNA binding, high-throughput direct assay, PMID 40015273
- SPOM_SPNCRNA.122 (SPNCRNA.122), ncRNA: target of RNA polymerase II cis-regulatory region sequence-specific DNA binding, high-throughput direct assay, PMID 40015273
- SPOM_SPNCRNA.1247 (SPNCRNA.1247), ncRNA: target of RNA polymerase II cis-regulatory region sequence-specific DNA binding, high-throughput direct assay, PMID 40015273
- SPOM_SPNCRNA.1258 (SPNCRNA.1258), ncRNA: target of RNA polymerase II cis-regulatory region sequence-specific DNA binding, high-throughput direct assay, PMID 40015273
- SPOM_SPNCRNA.1259 (SPNCRNA.1259), ncRNA: target of RNA polymerase II cis-regulatory region sequence-specific DNA binding, high-throughput direct assay, PMID 40015273
- SPOM_SPNCRNA.1260 (SPNCRNA.1260), ncRNA: target of RNA polymerase II cis-regulatory region sequence-specific DNA binding, high-throughput direct assay, PMID 40015273
- SPOM_SPNCRNA.1382 (SPNCRNA.1382), ncRNA: target of RNA polymerase II cis-regulatory region sequence-specific DNA binding, high-throughput direct assay, PMID 40015273
- SPOM_SPNCRNA.1389 (SPNCRNA.1389), ncRNA: target of RNA polymerase II cis-regulatory region sequence-specific DNA binding, high-throughput direct assay, PMID 40015273
- SPOM_SPNCRNA.1390 (SPNCRNA.1390), ncRNA: target of RNA polymerase II cis-regulatory region sequence-specific DNA binding, high-throughput direct assay, PMID 40015273
- SPOM_SPNCRNA.1391 (SPNCRNA.1391), ncRNA: target of RNA polymerase II cis-regulatory region sequence-specific DNA binding, high-throughput direct assay, PMID 40015273
- SPOM_SPNCRNA.1424 (SPNCRNA.1424), ncRNA: target of RNA polymerase II cis-regulatory region sequence-specific DNA binding, high-throughput direct assay, PMID 40015273
- SPOM_SPNCRNA.1443 (SPNCRNA.1443), ncRNA: target of RNA polymerase II cis-regulatory region sequence-specific DNA binding, high-throughput direct assay, PMID 40015273
- SPOM_SPNCRNA.1532 (SPNCRNA.1532), ncRNA: target of RNA polymerase II cis-regulatory region sequence-specific DNA binding, high-throughput direct assay, PMID 40015273
- SPOM_SPNCRNA.1540 (SPNCRNA.1540), ncRNA: target of RNA polymerase II cis-regulatory region sequence-specific DNA binding, high-throughput direct assay, PMID 40015273
- SPOM_SPNCRNA.1542 (SPNCRNA.1542), ncRNA: target of RNA polymerase II cis-regulatory region sequence-specific DNA binding, high-throughput direct assay, PMID 40015273
- SPOM_SPNCRNA.1645 (SPNCRNA.1645), ncRNA: target of RNA polymerase II cis-regulatory region sequence-specific DNA binding, high-throughput direct assay, PMID 40015273
- SPOM_SPNCRNA.1653 (SPNCRNA.1653), ncRNA: target of RNA polymerase II cis-regulatory region sequence-specific DNA binding, high-throughput direct assay, PMID 40015273
- SPOM_SPNCRNA.1657 (SPNCRNA.1657), ncRNA: target of RNA polymerase II cis-regulatory region sequence-specific DNA binding, high-throughput direct assay, PMID 40015273
- SPOM_SPNCRNA.1673 (SPNCRNA.1673), ncRNA: target of RNA polymerase II cis-regulatory region sequence-specific DNA binding, high-throughput direct assay, PMID 40015273
- SPOM_SPNCRNA.1674 (SPNCRNA.1674), ncRNA: target of RNA polymerase II cis-regulatory region sequence-specific DNA binding, high-throughput direct assay, PMID 40015273
- SPOM_SPNCRNA.1688 (SPNCRNA.1688), ncRNA: target of RNA polymerase II cis-regulatory region sequence-specific DNA binding, high-throughput direct assay, PMID 40015273
- SPOM_SPNCRNA.311 (SPNCRNA.311), ncRNA: target of RNA polymerase II cis-regulatory region sequence-specific DNA binding, high-throughput direct assay, PMID 40015273
- SPOM_SPNCRNA.337 (SPNCRNA.337), ncRNA: target of RNA polymerase II cis-regulatory region sequence-specific DNA binding, high-throughput direct assay, PMID 40015273
- SPOM_SPNCRNA.352 (SPNCRNA.352), ncRNA: target of RNA polymerase II cis-regulatory region sequence-specific DNA binding, high-throughput direct assay, PMID 40015273
- SPOM_SPNCRNA.435 (SPNCRNA.435), ncRNA: target of RNA polymerase II cis-regulatory region sequence-specific DNA binding, high-throughput direct assay, PMID 40015273
- SPOM_SPNCRNA.442 (SPNCRNA.442), ncRNA: target of RNA polymerase II cis-regulatory region sequence-specific DNA binding, high-throughput direct assay, PMID 40015273
- SPOM_SPNCRNA.466 (SPNCRNA.466), ncRNA: target of RNA polymerase II cis-regulatory region sequence-specific DNA binding, high-throughput direct assay, PMID 40015273
- SPOM_SPNCRNA.529 (SPNCRNA.529), ncRNA: target of RNA polymerase II cis-regulatory region sequence-specific DNA binding, high-throughput direct assay, PMID 40015273
- SPOM_SPNCRNA.540 (SPNCRNA.540), ncRNA: target of RNA polymerase II cis-regulatory region sequence-specific DNA binding, high-throughput direct assay, PMID 40015273
- SPNCRNA.5824: target of RNA polymerase II cis-regulatory region sequence-specific DNA binding, high-throughput direct assay, PMID 40015273
- SPOM_SPNCRNA.757 (SPNCRNA.757), ncRNA: target of RNA polymerase II cis-regulatory region sequence-specific DNA binding, high-throughput direct assay, PMID 40015273
- SPOM_SPNCRNA.765 (SPNCRNA.765), ncRNA: target of RNA polymerase II cis-regulatory region sequence-specific DNA binding, high-throughput direct assay, PMID 40015273
- SPOM_SPNCRNA.774 (SPNCRNA.774), ncRNA: target of RNA polymerase II cis-regulatory region sequence-specific DNA binding, high-throughput direct assay, PMID 40015273
- SPOM_SPNCRNA.811 (SPNCRNA.811), ncRNA: target of RNA polymerase II cis-regulatory region sequence-specific DNA binding, high-throughput direct assay, PMID 40015273
- SPOM_SPNCRNA.857 (SPNCRNA.857), ncRNA: target of RNA polymerase II cis-regulatory region sequence-specific DNA binding, high-throughput direct assay, PMID 40015273
- SPOM_SPNCRNA.865 (SPNCRNA.865), ncRNA: target of RNA polymerase II cis-regulatory region sequence-specific DNA binding, high-throughput direct assay, PMID 40015273
- SPOM_SPNCRNA.903 (SPNCRNA.903), ncRNA: target of RNA polymerase II cis-regulatory region sequence-specific DNA binding, high-throughput direct assay, PMID 40015273
- SPOM_SPNCRNA.904 (SPNCRNA.904), ncRNA: target of RNA polymerase II cis-regulatory region sequence-specific DNA binding, high-throughput direct assay, PMID 40015273
- SPOM_SPNCRNA.92 (SPNCRNA.92), ncRNA: target of RNA polymerase II cis-regulatory region sequence-specific DNA binding, high-throughput direct assay, PMID 40015273
- SPOM_SPNCRNA.93 (SPNCRNA.93), ncRNA: target of RNA polymerase II cis-regulatory region sequence-specific DNA binding, high-throughput direct assay, PMID 40015273
- SPOM_SPNCRNA.941 (SPNCRNA.941), ncRNA: target of RNA polymerase II cis-regulatory region sequence-specific DNA binding, high-throughput direct assay, PMID 40015273
- SPOM_SPNCRNA.954 (SPNCRNA.954), ncRNA: target of RNA polymerase II cis-regulatory region sequence-specific DNA binding, high-throughput direct assay, PMID 40015273
